An enzyme

Reaction:
cyclo(L-tyrosyl-L-tyrosyl) + 2 reduced ferredoxin [iron-sulfur] cluster + 2 H+ + O2 = mycocyclosin + 2 oxidized ferredoxin [iron-sulfur] cluster + 2 H2O

Reactions in KEGG:
Cyclo(L-tyrosyl-L-tyrosyl) + 2 Reduced ferredoxin + 2 H+ + Oxygen <=> Mycocyclosin + 2 Oxidized ferredoxin + 2 H2O (R10323)

Substrates:
cyclo(L-tyrosyl-L-tyrosyl); reduced ferredoxin [iron-sulfur] cluster; H+; O2

Products:
mycocyclosin; oxidized ferredoxin [iron-sulfur] cluster; H2O

Name of this enzyme: mycocyclosin synthase
EC 1.14.19.70
Class: Oxidoreductases > Acting on paired donors, with incorporation or reduction of molecular oxygen > With oxidation of a pair of donors resulting in the reduction of O2 to two molecules of water
Systematic name: cyclo(L-tyrosyl-L-tyrosyl),reduced ferredoxin:oxygen oxidoreductase (diarylbridge-forming)
Also called: CYP121; rv2276 (locus name)

Comment:
A cytochrome P-450 (heme-thiolate) protein from the bacterium Mycobacterium tuberculosis catalysing an oxidative reaction that does not incorporate oxygen into the product.

Orthologs:
mycocyclosin synthase (cyp121, CYP121A, K17483)

History:
EC 1.14.19.70 created 2013 as EC 1.14.21.9, transferred 2018 to EC 1.14.19.70

References:
Belin P et al. Identification and structural basis of the reaction catalyzed by CYP121, an essential cytochrome P450 in Mycobacterium tuberculosis. Proc Natl Acad Sci U S A 106:7426-31 (2009) PMID:19416919
